A compound

Properties:
Formula: C30H26O12
Exact mass: 578.1424
Mol weight: 578.52

Classification:
Lipids > PK  Polyketides > PK12 Flavonoids > PK1203 Proanthocyanidins

The compound described above: Procyanidin B2
KEGG compound C17639
Also called: Procyanidol B2

Cross-references:
CAS: 29106-49-8
PubChem: 96023983
ChEBI: 75632
LIPIDMAPS: LMPK12030002
KNApSAcK: C00009077
NIKKAJI: J56.253J
